Myosin-heavy-chain-phosphates (cpd27549) in ModelSEED biochemistry

Synonyms: a myosin-heavy chain-phosphate

MetaCyc Myosin-heavy-chain-phosphates

Formed in:
- ATP + Myosin-heavy-chains <=> ADP + Myosin-heavy-chain-phosphates (rxn17694, EC 2.7.11.7)
- ATP + Myosin-heavy-chains <=> ADP + Myosin heavy-chain phosphate + Myosin-heavy-chain-phosphates (rxn27528, EC 2.7.11.7)